Curated chemical-gene interactions, Comparative Toxicogenomics Database
Organism: Rattus norvegicus

Interactions in context:
- the compound binds to and results in decreased activity of ADORA2A protein (PMID 19958787)

Compound: MSX 3 compound (MeSH C113602)
